# Sapacitabine (USAN/INN)
KEGG drug D09722

## Properties
- Formula: C26H42N4O5
- Exact mass: 490.3155
- Mol weight: 490.64

## Efficacy
- Antineoplastic, Antimetabolite

## Interactions
- Drug interaction

## Class
- Antineoplastic
- DG02018  Antimetabolite
- DG01958  Nucleic acid derivative, antineoplastic
- DG01439  Arabinofuranosyl type antineoplastic

## Classification
- Drug groups > Antineoplastic > DG02018  Antimetabolite > DG01958  Nucleic acid derivative, antineoplastic > DG01439  Arabinofuranosyl type antineoplastic

## Comment
- nucleoside analog

## Cross-references
- CAS: 151823-14-2
- PubChem: 124490462
- LigandBox: D09722
